Gi/o protein-dependent and -independent effects of PTX
Gi/o Protein-Dependent and -Independent Actions of Pertussis Toxin (PTX). Supachoke Mangmool, et al. Toxins (Basel). 2011 Jul;3(7):884-899. PMC3202852, F4

Gi/o protein-dependent and -independent effects of PTX. Following the binding of PTX to host cells, the A-protomer penetrates through the cell membrane. A-protomer is dissociated from B-oligomer and released into the cytoplasm. A-protomer then catalyzes the ADP-ribosylation of Gαi/o that leads to uncoupling of Gαi/o from its cognate inhibitory GPCRs. The inhibitory effect of Gαi/o on AC activity is then halted, resulting in accumulation of cAMP. This action of PTX results in disruption of cellular function through cAMP-mediated signaling pathway (Gi/o protein-dependent effects). In a separate pathway, the B-oligomer binds to and interacts with several targeted proteins on the plasma membrane, leading to the induction of the biological responses that are independent of ADP-ribosylation of Gαi/o protein (Gi/o protein-independent effects).

Automatic matches of the figure's words to Mus musculus gene names (unchecked): Tlr4, ac, nd
